GRM5 (glutamate receptor, metabotropic 5)
Signalling relations curated in SPIKE. Organism: Homo sapiens.

- Member of: GLUTAMATE receptors (family)